Caption: (A) SREBP‐1 and/or XBP1(S) signaling are important for cellular adaptation of lipid synthesis to cell growth, differentiation (like secretory pathway expansion), or the environment (like TAG production in response to nutrients). The mechanisms that allow context‐dependent variation in the final outcome of these pathways remain under study. (B) Growth signals, including key pathways such as insulin signaling, stimulate increased lipid synthesis associated with increased cell biomass. The activation of cell growth‐associated lipid synthesis typically requires mTORC1 and couples to SREBP‐1 including enhancing SREBP‐1 cleavage. Pro‐growth signaling also consistently causes lipin phosphorylation, which converts this enzyme from a nuclear localization to a cytosolic localization, and negatively correlates with PtdA‐phosphatase activity. This in turn disinhibits CCTα by reducing PtdA metabolism to DAG. Lipin PtdA‐phosphatase activity also inhibits SREBP by sequestering cleaved SREBP at the nuclear periphery. The inner nuclear membrane CTDNEP/NEP1R1 phosphatase complex maintains dephosphorylated lipin and thus counters pro‐growth lipin phosphorylation , . Pi, orthophosphate. (C) Pathological impact of elevated TAG production in hepatocytes caused by excess nutrients. These cells are functionally specialized to convert carbohydrates into TAG. High‐level TAG production from excess nutrients alters the ER membrane lipid saturation profile and the ratio between PtdCho and PtdEtn. This altered membrane lipid composition induces broader ER dysfunction, included impairing calcium transport and protein misfolding.
Paper: The ins and outs of endoplasmic reticulum‐controlled lipid biosynthesis. Julie Jacquemyn, et al. EMBO Rep. 2017 Nov;18(11):1905-1921. PMC5666603, F3
Pathway figure: The ins and outs of endoplasmic reticulum‐controlled lipid biosynthesis
